MNXR194884: reaction in the MetaNetX namespace

Reaction: Rab1b-GDP (MNXM1137245) + phosphate (MNXM9) = Rab1b-GTP (MNXM1137248) + H2O (WATER)
Not balanced or not checked.
Compounds:
- Rab1b-GDP (MNXM1137245; sabiorkM:31567)
- phosphate (MNXM9; chebi:43474), HO4P, charge -2, SMILES [H]OP(=O)([O-])[O-]
- Rab1b-GTP (MNXM1137248; sabiorkM:31570)
- H2O (WATER; mnx:WATER), H2O, charge 0, SMILES [H]O[H]
EC numbers: 3.6.5

The same reaction in each source database:
- SABIO-RK 15442: H2O + Rab1b-GTP = Phosphate + Rab1b-GDP
